(R)-5-Deoxyindenestrol
KEGG compound C14543

Properties
* Formula: C18H18O
* Exact mass: 250.1358
* Mol weight: 250.3349

Cross-references
* PubChem: 17395543
* ChEBI: 34010
* NIKKAJI: J2.788.550K
